# Parvulin-associated pre-rRNP complex
Organism: Mus musculus
Source: CORUM 5.0

Subunits:
1. Bop1
2. CDK11B
3. Cebpz
4. DHX15
5. Ddx18
6. Ddx21
7. Ddx24
8. Ddx27
9. Ddx5
10. Ddx56
11. Ebna1bp2
12. Eef1g
13. Fbl
14. Fn1
15. Ftsj3
16. GAS8
17. Gnl2
18. Gtpbp4
19. MND1
20. Mrto4
21. Mybbp1a
22. Ncl
23. Nifk
24. Nop2
25. Nop56
26. Nop58
27. PIN4
28. Pes1
29. RBM28
30. RPL10
31. RPL10A
32. RPS9
33. RSL1D1
34. Rpf2
35. Rpl13
36. Rpl13a
37. Rpl14
38. Rpl15
39. Rpl18
40. Rpl18a
41. Rpl19
42. Rpl21
43. Rpl26
44. Rpl3
45. Rpl4
46. Rpl5
47. Rpl6
48. Rpl7
49. Rpl7a
50. Rpl8
51. Rplp0
52. Rps3
53. Rps3a
54. Rps4x
55. Rps6
56. Rps8
57. Rrp1
58. Rrs1
59. TPX2
60. TUBA1B
61. Tubb5
62. Wdr12